Pathway figure: Overlapping Molecular Pathways Leading to Autism Spectrum Disorders, Fragile X Syndrome, and Targeted Treatments
Paper: Overlapping Molecular Pathways Leading to Autism Spectrum Disorders, Fragile X Syndrome, and Targeted Treatments. Maria Jimena Salcedo-Arellano, et al. Neurotherapeutics. 2021 Jan;18(1):265-283. PMC8116395, F1
Automatic matches of the figure's words to Homo sapiens gene names (unchecked): RPSA, LRP1, PTPRA, MVP, WNT1, WNT2, WNT2B, WNT3, WNT3A, WNT4, WNT6, WNT7A, WNT7B, WNT8A, WNT8B, WNT9A, WNT9B, WNT10A, WNT10B, WNT11, WNT16, WNT5A, WNT5B, DVL1, DVL1P1, DVL2, DVL3, APC, PROC, AXIN1, AXIN2, GSK3B, CSNK1A1, BTRC, FZD1, FZD10, FZD2, FZD3, FZD4, FZD5, FZD6, FZD7, FZD8, FZD9, PSMA1, PSMA2, PSMA3, PSMA4, PSMA5, PSMA6, PSMA7, PSMA8, PSMB1, PSMB10, PSMB2, PSMB3, PSMB4, PSMB5, PSMB6, PSMB7, PSMB8, PSMB9, PSMC1, PSMC2, PSMC3, PSMC4, PSMC5, PSMC6, PSMD1, PSMD10, PSMD11, PSMD12, PSMD13, PSMD14, PSMD2, PSMD3, PSMD4, PSMD5, PSMD6, PSMD7, PSMD8, PSMD9, PSME1, PSME2, PSME3, PSMF1, SEM1, USP5

Caption: Canonical Wnt signaling pathway and activators. (a) Wnt proteins are cysteine-rich glycolipoproteins that act as ligands to receptors of the Wnt pathway. When Wnt is bound to the Frizzled receptor and its coreceptors, such as lipoprotein receptor-related protein (LRP), cytoplasmic disheveled (Dsh) protein is recruited and activated. Dsh regulates the inactivation of the destruction complex. This allows for β-catenin to be released from the destruction complex. Stabilized β-catenin can then enter the nucleus, displace Groucho/transducin-like enhancer of split (TLE) (not shown) and activate the transcription of Wnt target genes. (b) In the absence of Wnt, β-catenin is degraded by the destruction complex that includes molecules such as glycogen synthase kinase 3 beta (GSK-3β), casein kinase 1 alpha (CK1α), adenomatous polyposis coli (APC), and axin. The destruction complex phosphorylates β-catenin and facilitates ubiquitination by β-TrCP, leading to β-catenin’s proteosomal degradation. Dsh = disheveled; GSK-3β = glycogen synthase kinase 3 beta; APC = adenomatosis polyposis coli; LRP = lipoprotein receptor-related proteins; β-TrCP = beta-transducin repeats-containing proteins; SSRI’s = selective serotonin reuptake inhibitors; VA = valproic acid. Activators of the Wnt pathway: Lithium inhibits GSK-3β and therefore activates the Wnt pathway. Selective serotonin reuptake inhibitors (SSRIs) and valproic acid (VA) act by stimulating the expression of Wnt-targeted genes
